MNXR181605: alcohol dehydrogenase [NAD(P)+]

Reaction: NADH + H(+) + Palustradienal = Palustradienol + NAD(+)
Mass and charge balanced.
Compounds:
- NADH (MNXM10; chebi:57945), C21H27N7O14P2, charge -2, SMILES NC(=O)C1=CN([C@@H]2O[C@H](COP(=O)([O-])OP(=O)([O-])OC[C@H]3O[C@@H](N4C=NC5=C4N=CN=C5N)[C@H](O)[C@@H]3O)[C@@H](O)[C@H]2O)C=CC1
- H(+) (MNXM1; mnx:PROTON), H, charge 1, SMILES [H+]
- Palustradienal (MNXM7620; chebi:81595), C20H30O, charge 0, SMILES CC(C)C1=CC2=C(CC1)[C@@]1(C)CCC[C@@](C)(C=O)[C@@H]1CC2
- Palustradienol (MNXM7621; chebi:81594), C20H32O, charge 0, SMILES CC(C)C1=CC2=C(CC1)[C@@]1(C)CCC[C@@](C)(CO)[C@@H]1CC2
- NAD(+) (MNXM8; chebi:57540), C21H26N7O14P2, charge -1, SMILES NC(=O)C1=CC=C[N+]([C@@H]2O[C@H](COP(=O)([O-])OP(=O)([O-])OC[C@H]3O[C@@H](N4C=NC5=C4N=CN=C5N)[C@H](O)[C@@H]3O)[C@@H](O)[C@H]2O)=C1
EC numbers: 1.1.1.71 (alcohol dehydrogenase [NAD(P)(+)])

The same reaction in each source database:
- ModelSEED rxn36279 (alcohol dehydrogenase [NAD(P)+]; ALCOHOL-DEHYDROGENASE-NADP+-RXN.c.metaexp.CPD-8714_CPD-8716_NAD_NADH; alcohol dehydrogenase [NAD(P)]; alcohol:NAD(P)+ oxidoreductase; aldehyde reductase (NADPH/NADH); retinal reductase): NAD + Palustradienol = NADH + H+ + Palustradienal
